Pathogenesis and immunomodulation of COVID -19: 1
Mesenchymal stem cell immunomodulation and regeneration therapeutics as an ameliorative approach for COVID-19 pandemics. Pooja Yadav, et al. Life Sci. 2020 Dec 15;263:118588-118588. PMC7547615, F1

Pathogenesis and immunomodulation of COVID -19: 1. The infected person spread the disease via a cough or sneeze to a healthy individual. 2. The Entry of virus via clathrin-mediated endocytosis or receptor-mediated, in later the virus spike protein binds to ACE-2 receptor of pulmonary epithelial cells and protease TMRSS2 mediated activation of the spike protein. 3. Generation of cytokine storm by innate and immune cells: a. Upregulation Ag II due to low level of ACE-2 receptor which mediates activation of NF-kβ and AP-I signaling pathway via AT- 1 receptor resultant in vasodilation, edema, and cytokine secretion. b. Nuclear localization of IRF-3 by virus which reduces the production of IFN-γ. c. Activation of toll-like receptor, RAGE and MHC-II via generation of DAMP's from injured pneumocytes and through PAMP's which leads to activation of NF-κβ, IRF-3/7, AP-1 signaling pathway. d. Weak sensitization of mast cells by virus releases a small amount of Ig E and IFN-γ followed by the attraction of NK cells, macrophage, and B-cells which further elevates the secretion of a cytokine storm. 4. Overview of damaged alveolus resulted from cytokine storm and hyperactive immune cells. The figure is made via biorender application: https://biorender.com/)

Candidate Homo sapiens genes, from OCR of the figure and alias matching: ACE2, IRF3, CCS, IL33, CXCL10
